Candidate Homo sapiens genes, from OCR of the figure and alias matching: LOX, CERS6, PC, LPA, MT-CO1, MT-CO2

Caption: Pathway analysis within the identified metabolites in the (a) tocilizumab plus methotrexate, (b) tocilizumab, and (c) methotrexate strategy arms. Metabolites depicted in red nodes have, on average, lower concentration in the sDFR group compared to controls; those depicted in green nodes have a higher concentration. *p ≤ 0.10, **p ≤ 0.05, ***p ≤ 0.01. Metabolites not included in the top three most relevant pathways are not displayed
Paper: Baseline metabolic profiles of early rheumatoid arthritis patients achieving sustained drug-free remission after initiating treat-to-target tocilizumab, methotrexate, or the combination: insights from systems biology. Xavier M Teitsma, et al. Arthritis Res Ther. 2018;20:230. PMC6235217, F2
Pathway figure: Pathway analysis within the identified metabolites in the (a) tocilizumab plus methotrexate, (b) tocilizumab, and (c) methotrexate strategy arms
